MNXR186313: N-carbamoyl-L-amino-acid hydrolase

Reaction: CO2 (MNXM13) + L-Amino-Acids (MNXM527727) + NH4(+) (MNXM729302) = N-Carbamoyl-L-Amino-Acids (MNXM727438) + H2O (WATER)
Not balanced or not checked.
Compounds:
- CO2 (MNXM13; chebi:16526), CO2, charge 0, SMILES O=C=O
- L-Amino-Acids (MNXM527727; seedM:cpd27352), C2H4NO2*, charge 0, SMILES [*][C@H]([NH3+])C(=O)[O-]
- NH4(+) (MNXM729302; chebi:28938), H4N, charge 1, SMILES [H][N+]([H])([H])[H]
- N-Carbamoyl-L-Amino-Acids (MNXM727438; seedM:cpd27592), C3H4N2O3*, charge -1, SMILES [*][C@H](NC(N)=O)C(=O)[O-]
- H2O (WATER; mnx:WATER), H2O, charge 0, SMILES [H]O[H]
EC numbers: 3.5.1.87 (N-carbamoyl-L-amino-acid hydrolase)

The same reaction in each source database:
- ModelSEED rxn45460: H2O + 2 H+ + N-Carbamoyl-L-Amino-Acids = CO2 + NH3 + L-Amino-Acids
